Organism: Mus musculus

Receptors in cell-cell communication lists:
- Cdon (Cell adhesion molecule-related/down-regulated by oncogenes): listed by Baccin 2020, Cain 2020, CellTalkDB, ConnectomeDB2025, LIANA mouse consensus, NicheNet v1, OmniPath ligrecextra, Skelly 2018; stimulation; secreted ligand; curators' verdict: not expressed; PMID 17504941, 23940460, 25117422, 16647304, 17086203, 20519495
- Hhip (Hedgehog-interacting protein): listed by Baccin 2020, Cain 2020, CellTalkDB, ConnectomeDB2025, LIANA mouse consensus, NicheNet v1, OmniPath ligrecextra, Skelly 2018; stimulation; secreted ligand; curators' verdict: not expressed; PMID 15576403, 19561609, 20844013, 12569124, 10050855
- Ptch1 (Protein patched homolog 1): listed by Baccin 2020, Cain 2020, CellTalkDB, ConnectomeDB2025, NicheNet v1, OmniPath ligrecextra, Skelly 2018, Yuzwa 2016; inhibition; secreted ligand; curators' verdict: not expressed; PMID 30139912, 31054872, 10050855, 9811851, 30613383, 29954986, 20083481, 16867986, 31555730, 31127104, 29995851, 19561609, 16282375, 14556242, 15618519, 31548691, 27647915, 21339334, 23331499, 8906787
- Ptch2 (Protein patched homolog 2): listed by Baccin 2020, Cain 2020, CellTalkDB, ConnectomeDB2025, NicheNet v1, OmniPath ligrecextra, Skelly 2018, Yuzwa 2016; inferred from the human pair; predicted; stimulation; secreted ligand; curators' verdict: not expressed; PMID 30166346, 25448692, 9811851, 23331499
- Lrp2 (Low-density lipoprotein receptor-related protein 2): listed by Baccin 2020, Cain 2020, CellTalkDB, ConnectomeDB2025, LIANA mouse consensus, NicheNet v1, Skelly 2018; predicted; secreted ligand; curators' verdict: not expressed; PMID 26439398, 22340494, 11964399
- Boc (Brother of CDO): listed by Baccin 2020, Cain 2020, ConnectomeDB2025, LIANA mouse consensus, NicheNet v1, Skelly 2018; inferred from the human pair; secreted ligand; curators' verdict: not expressed; PMID 16647304, 17086203
- Gpc5 (Glypican-5): listed by Baccin 2020, Cain 2020, ConnectomeDB2025, LIANA mouse consensus, OmniPath ligrecextra, Skelly 2018; inferred from the human pair; secreted ligand; curators' verdict: not expressed; PMID 21339334
- Smo (Protein smoothened): listed by Baccin 2020, CellTalkDB, NicheNet v1, OmniPath ligrecextra, Skelly 2018; stimulation; secreted ligand; curators' verdict: not expressed; PMID 10021362, 16867986, 8906787
- Gas1 (Growth arrest-specific protein 1): listed by CellTalkDB, ConnectomeDB2025, LIANA mouse consensus; PMID 11782947, 25535338
- Gpc1 (Glypican-1): listed by CellTalkDB, ConnectomeDB2025, LIANA mouse consensus; inferred from the human pair; PMID 23931997
- Gpc6 (Glypican-6): listed by CellTalkDB, ConnectomeDB2025; inferred from the human pair; PMID 28696225
- Ptch1+Smo: listed by CellChatDB v2, LIANA mouse consensus; HH signalling; secreted signaling; KEGG: mmu04340; PMID 25701396
- Ptch2+Smo: listed by CellChatDB v2, LIANA mouse consensus; HH signalling; secreted signaling; KEGG: mmu04340; PMID 25701396
- Cav1 (Caveolin-1): listed by CellTalkDB; PMID 19139721
- D3Z763: listed by OmniPath ligrecextra; stimulation; PMID 30613383, 17086203, 16647304
- Derl1 (Derlin-1): listed by NicheNet v1; predicted
- Pvr: listed by CellTalkDB; PMID 11983699
- Scube2 (Signal peptide, CUB and EGF-like domain-containing protein 2): listed by LIANA mouse consensus
- Smox (Spermine oxidase): listed by Cain 2020

Ligand: Shh
Protein name: Sonic hedgehog protein